EC 1.8.5.9: protein dithiol:quinone oxidoreductase DsbB (BRENDA)
Synonyms: DsbB, thiol:disulfide oxidoreductase

Borsetti, F.; Francia, F.; Turner, R.J.; Zannoni, D. The thiol:disulfide oxidoreductase DsbB mediates the oxidizing effects of the toxic metalloid tellurite (TeO32-) on the plasma membrane redox system of the facultative phototroph Rhodobacter capsulatus (2007), J. Bacteriol., 189, 851-859.
Organisms: Rhodobacter capsulatus
Activators (+): tellurite (2.5 mM)
Localisation: membrane
Names used: DsbB; thiol:disulfide oxidoreductase

Halili, M.; Bachu, P.; Lindahl, F.; Bechara, C.; Mohanty, B.; Reid, R.; Scanlon, M.; Robinson, C.; Fairlie, D.; Martin, J. Small molecule inhibitors of disulfide bond formation by the bacterial DsbA-DsbB dual enzyme system (2015), ACS Chem. Biol., 10, 957-964 .
Organisms: Escherichia coli
Natural substrates and products: a [DsbA protein] with reduced L-cysteine residues + a quinone -> a [DsbA protein] carrying a disulfide bond + a quinol (overall reaction)
Inhibitors (-): 3'-bromo-1-methyl-5-oxo[1,2,5,6-tetrahydro[1,1'-biphenyl]]-3-yl propanoate
IC50: 0.0011 mM for 3'-bromo-1-methyl-5-oxo[1,2,5,6-tetrahydro[1,1'-biphenyl]]-3-yl propanoate (pH and temperature not specified in the publication)
Names used: DsbB

Yazawa, K.; Furusawa, H. Entropy-driven mechanisms between disulfide-bond formation protein A (DsbA) and B (DsbB) in Escherichia coli (2019), ACS Omega, 4, 8341-8349 .
Organisms: Escherichia coli
Natural substrates and products: a [DsbA protein] with reduced L-cysteine residues + ubiquinone -> a [DsbA protein] carrying a disulfide bond + ubiquinol (overall reaction)
Substrates and products: enzyme-catalyzed DsbA protein oxidation is an entropy-driven reaction originating from delocalization of electrons among four cysteine residues in the enzyme, which proceeds independently of an oxidizing power of ubiquinone
Localisation: membrane
Subunits: x * 20000, SDS-PAGE
Cloning: expressed with the biotin carboxyl carrier protein tag in Escherichia coli C41 (DE3) cells
Purification: Ni-NTA column chromatography and Superdex 200 pg gel filtration
Names used: disulfide-bond formation protein B; DsbB

Inaba, K.; Ito, K. Structure and mechanisms of the DsbB-DsbA disulfide bond generation machine (2008), Biochim. Biophys. Acta Mol. Cell Res., 1783, 520-529 .
Organisms: Escherichia coli
Natural substrates and products: a [DsbA protein] with reduced L-cysteine residues + a [DsbB protein] carrying a disulfide bond -> a [DsbA protein] carrying a disulfide bond + a [DsbB protein] with reduced L-cysteine residues; a [DsbA protein] with reduced L-cysteine residues + ubiquinone -> a [DsbA protein] carrying a disulfide bond + ubiquinol (overall reaction); a [DsbB protein] with reduced L-cysteine residues + ubiquinone -> a [DsbB protein] carrying a disulfide bond + ubiquinol
Substrates and products: the enzyme gains the ability to oxidize its specific substrate, DsbA protein, having very high redox potential, by undergoing a DsbA-induced rearrangement of cysteine residues. One of the enzyme cysteines that are now reduced then interacts with ubiquinone to form a charge transfer complex, leading to the regeneration of a disulfide at the enzyme active site
Localisation: cytoplasmic membrane
Names used: DsbB

Kadokura, H.; Beckwith, J. Four cysteines of the membrane protein DsbB act in concert to oxidize its substrate DsbA (2002), EMBO J., 21, 2354-2363 .
Organisms: Escherichia coli
Natural substrates and products: a [DsbA protein] with reduced L-cysteine residues + a quinone -> a [DsbA protein] carrying a disulfide bond + a quinol (overall reaction); a [DsbA protein] with reduced L-cysteine residues + a [DsbB protein] carrying a disulfide bond -> a [DsbA protein] carrying a disulfide bond + a [DsbB protein] with reduced L-cysteine residues; a [DsbB protein] with reduced L-cysteine residues + a quinone -> a [DsbB protein] carrying a disulfide bond + a quinol
Substrates and products: the enzyme uses its two pairs of cysteines in a coordinated reaction to accept electrons from the active cysteines in DsbA protein
Localisation: cytoplasmic membrane
Variants: R48H (the mutant shows reduced activity compared to the wild type enzyme)
Names used: DsbB

Inaba, K.; Murakami, S.; Nakagawa, A.; Iida, H.; Kinjo, M.; Ito, K.; Suzuki, M. Dynamic nature of disulphide bond formation catalysts revealed by crystal structures of DsbB (2009), EMBO J., 28, 779-791 .
Organisms: Escherichia coli
Protein: dsbB (P0A6M2)
Natural substrates and products: [DsbA protein] with reduced L-cysteine residues + ubiquinone -> [DsbA protein] carrying a disulfide bond + ubiquinol (overall reaction); [DsbA protein] with reduced L-cysteine residues + [DsbB protein] carrying a disulfide bond -> [DsbA protein] carrying a disulfide bond + [DsbB protein] with reduced L-cysteine residues; [DsbB protein] with reduced L-cysteine residues + ubiquinone -> [DsbB protein] carrying a disulfide bond + ubiquinol
Function: physiological function (the enzyme oxidizes DsbA for continuous protein disulfide bond formation in the cell)
Localisation: membrane
Crystal structure: sitting drop vapor diffusion method, using 15% (w/v) PEG3350, 0.1M magnesium formate and 0.1M MOPS (pH 7.0)
Cloning: expressed in Escherichia coli BL21(DE3) cells
Purification: Superdex S200 gel filtration
Names used: DsbB

Whitley, P.; von Heijne, G. The DsbA-DsbB system affects the formation of disulfide bonds in periplasmic but not in intramembraneous protein domains (1993), FEBS Lett., 332, 49-51 .
Organisms: Escherichia coli
Natural substrates and products: [DsbA protein] with reduced L-cysteine residues + a quinone -> [DsbA protein] carrying a disulfide bond + a quinol (overall reaction)
Function: metabolism (the enzyme facilitates the formation of disulfide bonds in periplasmic proteins but does not facilitate the formation of intramembraneous disulfides)
Localisation: inner membrane
Names used: DsbB

Malojcic, G.; Owen, R.; Grimshaw, J.; Glockshuber, R. Preparation and structure of the charge-transfer intermediate of the transmembrane redox catalyst DsbB (2008), FEBS Lett., 582, 3301-3307 .
Organisms: Escherichia coli
Protein: dsbB (P0A6M2)
Natural substrates and products: [DsbA protein] with reduced L-cysteine residues + ubiquinone Q8 -> [DsbA protein] carrying a disulfide bond + ubiquinol Q8 (overall reaction)
Localisation: inner membrane
Variants: C130S (inactive)
Subunits: x * 21000, SDS-PAGE
Crystal structure: enzyme complexed with ubiquinone Q8 and DsbA, sitting drop vapor diffusion method, using 30% (w/v) PEG 550MME, 0.3 M ammonium formate and 0.05 M Tris/HCl, pH 8.9
Purification: Ni-NTA column chromatography and Superdex 75 gel filtration
Names used: DsbB

Kishigami, S.; Ito, K. Roles of cysteine residues of DsbB in its activity to reoxidize DsbA, the protein disulphide bond catalyst of Escherichia coli (1996), Genes Cells, 1, 201-208 .
Organisms: Escherichia coli
Natural substrates and products: the enzyme is initially oxidized (state A). Disulfide interaction between Cys30 of DsbA protein and Cys104 of the enzyme then triggers the recycling reaction of DsbA (state B), allowing over all electron transfer from newly secreted protein via DsbA (Cys30/Cys33) to the enzyme in which intra-chain electron flow from Cys104/Cys130 (state C) to Cys41/Cys44 (state D) may occur; [DsbA protein] with reduced L-cysteine residues + a quinone -> [DsbA protein] carrying a disulfide bond + a quinol (overall reaction)
Localisation: membrane
Variants: C104S (inactive)
Subunits: x * 22000, SDS-PAGE
Names used: DsbB

McMahon, R.; Ireland, P.; Sarovich, D.; Petit, G.; Jenkins, C.; Sarkar-Tyson, M.; Currie, B.; Martin, J. Virulence of the melioidosis pathogen Burkholderia pseudomallei requires the oxidoreductase membrane protein DsbB (2018), Infect. Immun., 86, e00938-17 .
Organisms: Burkholderia pseudomallei, Burkholderia pseudomallei K96243
Protein: dsbB (Q63RY4) [Burkholderia pseudomallei, Burkholderia pseudomallei K96243]
Natural substrates and products: [DsbA protein] with reduced L-cysteine residues + ubiquinone-1 -> [DsbA protein] carrying a disulfide bond + ubiquinol-1 (overall reaction) [Burkholderia pseudomallei, Burkholderia pseudomallei K96243]; [DsbA protein] with reduced L-cysteine residues + [DsbB protein] carrying a disulfide bond -> [DsbA protein] carrying a disulfide bond + [DsbB protein] with reduced L-cysteine residues [Burkholderia pseudomallei, Burkholderia pseudomallei K96243]; [DsbB protein] with reduced L-cysteine residues + ubiquinone-1 -> [DsbB protein] carrying a disulfide bond + ubiquinol-1 [Burkholderia pseudomallei, Burkholderia pseudomallei K96243]
Function: physiological function (the enzyme is required for virulence in Burkholderia pseudomallei) [Burkholderia pseudomallei]
Localisation: membrane [Burkholderia pseudomallei]
Variants: C41S/C44S/C102S/C130S (inactive) [Burkholderia pseudomallei]; R118H (missense mutation) [Burkholderia pseudomallei]; T73I (missense mutation) [Burkholderia pseudomallei]; V16M (missense mutation) [Burkholderia pseudomallei]; V56A (missense mutation) [Burkholderia pseudomallei]
Cloning: expressed in Escherichia coli C41 cells [Burkholderia pseudomallei]
Purification: HisTrap nickel affinity column chromatography and Superdex S200 gel filtration [Burkholderia pseudomallei]
Names used: DsbB [Burkholderia pseudomallei]; membrane protein disulfide bond protein B [Burkholderia pseudomallei]

Kishigami, S.; Kanaya, E.; Kikuchi, M.; Ito, K. DsbA-DsbB interaction through their active site cysteines Evidence from an odd cysteine mutant of DsbA (1995), J. Biol. Chem., 270, 17072-17074 .
Organisms: Escherichia coli
Natural substrates and products: [DsbA protein] with reduced L-cysteine residues + a quinone -> [DsbA protein] carrying a disulfide bond + a quinol (overall reaction); [DsbA protein] with reduced L-cysteine residues + [DsbB protein] carrying a disulfide bond -> [DsbA protein] carrying a disulfide bond + [DsbB protein] with reduced L-cysteine residues; [DsbB protein] with reduced L-cysteine residues + a quinone -> [DsbB protein] carrying a disulfide bond + a quinol
Substrates and products: mutant DsbA protein C33S preferentially forms mixed disulfides with the enzyme
Localisation: membrane
Names used: DsbB

Inaba, K.; Takahashi, Y.H.; Ito, K. Reactivities of quinone-free DsbB from Escherichia coli (2005), J. Biol. Chem., 280, 33035-33044 .
Organisms: Escherichia coli
Natural substrates and products: a [DsbA protein] with reduced L-cysteine residues + a quinone -> a [DsbA protein] carrying a disulfide bond + a quinol (overall reaction)
Substrates and products: a [DsbA protein] with reduced L-cysteine residues + menaquinone -> a [DsbA protein] carrying a disulfide bond + menaquinol (overall reaction); a [DsbA protein] with reduced L-cysteine residues + menaquinone-8 -> a [DsbA protein] carrying a disulfide bond + menaquinol-8 (overall reaction); a [DsbA protein] with reduced L-cysteine residues + ubiquinone-1 -> a [DsbA protein] carrying a disulfide bond + ubiquinol-1 (overall reaction)
KM: 0.0028 mM for ubiquinone-1 (at pH 8.0 and 30°C)
kcat: 0.000007 s-1 for ubiquinone-1 (at pH 8.0 and 30°C)
Localisation: membrane
Names used: DsbB

Yazawa, K.; Furusawa, H.; Okahata, Y. Real-time monitoring of intermediates reveals the reaction pathway in the thiol-disulfide exchange between disulfide bond formation protein A (DsbA) and B (DsbB) on a membrane-immobilized quartz crystal microbalance (QCM) system (2013), J. Biol. Chem., 288, 35969-35981 .
Organisms: Escherichia coli
Natural substrates and products: [DsbA protein] with reduced L-cysteine residues + ubiquinone -> [DsbA protein] carrying a disulfide bond + ubiquinol (overall reaction); [DsbA protein] with reduced L-cysteine residues + [DsbB protein] carrying a disulfide bond -> [DsbA protein] carrying a disulfide bond + [DsbB protein] with reduced L-cysteine residues; [DsbB protein] with reduced L-cysteine residues + ubiquinone -> [DsbB protein] carrying a disulfide bond + ubiquinol
Localisation: inner membrane
Variants: C41A/C44A (the mutant has two cysteine residues at Cys104 and Cys130 compared to the wild type enzyme with Cys41, Cys44, Cys104 and Cys130)
Cloning: biotin-labelled enzyme is expressed in Escherichia coli C41 (DE3) cells
Purification: Ni-NTA column chromatography and Superdex 200 gel filtration
Names used: disulfide bond formation protein B; DsbB

Inaba, K. Protein disulfide bond generation in Escherichia coli DsbB-DsbA (2008), J. Synchrotron Radiat., 15, 199-201 .
Organisms: Escherichia coli
Natural substrates and products: [DsbA protein] with reduced L-cysteine residues + menaquinone -> [DsbA protein] carrying a disulfide bond + menaquinol (overall reaction); [DsbA protein] with reduced L-cysteine residues + ubiquinone -> [DsbA protein] carrying a disulfide bond + ubiquinol (overall reaction)
Substrates and products: [DsbA protein] with reduced L-cysteine residues + ubiquinone-8 -> [DsbA protein] carrying a disulfide bond + ubiquinol-8 (overall reaction)
Localisation: membrane
Names used: DsbB

Hayashi, S.; Mitsuko, A.; Kimoto, M.; Furukawa, S.; Nakazawa, T. The dsbA-dsbB disulfide bond formation system of Burkholderia cepacia is involved in the production of protease and alkaline phosphatase, motility, metal resistance, and multi-drug resistance (2000), Microbiol. Immunol., 44, 41-50 .
Organisms: Burkholderia cepacia, Burkholderia cepacia KF1
Natural substrates and products: [DsbA protein] with reduced L-cysteine residues + a quinone -> [DsbA protein] carrying a disulfide bond + a quinol (overall reaction) [Burkholderia cepacia, Burkholderia cepacia KF1]
Function: malfunction (mutation in the DsbA-enzyme system results in an increase in sensitivity to Cd2+ and Zn2+ as well as a variety of antibiotics including beta-lactams, kanamycin, erythromycin, novobiocin, ofloxacin and sodium dodecyl sulfate) [Burkholderia cepacia]
Localisation: membrane [Burkholderia cepacia]
Names used: disulfide bond oxidoreductase B [Burkholderia cepacia]; DsbB [Burkholderia cepacia]

Collet, J.; Bardwell, J. Oxidative protein folding in bacteria (2002), Mol. Microbiol., 44, 1-8 .
Organisms: Escherichia coli
Natural substrates and products: a [DsbA protein] with reduced L-cysteine residues + menaquinone -> a [DsbA protein] carrying a disulfide bond + menaquinol (under unaerobic conditions, overall reaction); a [DsbA protein] with reduced L-cysteine residues + ubiquinone -> a [DsbA protein] carrying a disulfide bond + ubiquinol (under aerobic conditions, overall reaction)
Activators (+): O2 (the oxidation of DsbA by the enzyme strongly depends on the presence of oxygen)
Localisation: inner membrane
Subunits: x * 21000, calculated from amino acid sequence
Names used: DsbB

Christensen, S.; Halili, M.; Strange, N.; Petit, G.; Huston, W.; Martin, J.; McMahon, R. Oxidoreductase disulfide bond proteins DsbA and DsbB form an active redox pair in Chlamydia trachomatis, a bacterium with disulfide dependent infection and development (2019), PLoS ONE, 14, e0222595 .
Organisms: Chlamydia trachomatis, Chlamydia trachomatis A2497
Protein: G4NNC5 (G4NNC5: serovar A) [Chlamydia trachomatis]; G4NNC5 (serovar A) [Chlamydia trachomatis A2497]
Natural substrates and products: [DsbA protein] with reduced L-cysteine residues + quinone -> [DsbA protein] carrying a disulfide bond + quinol (overall reaction) [Chlamydia trachomatis, Chlamydia trachomatis A2497]
Substrates and products: membranes containing CtDsbB can sustain CtDsbA catalysed oxidation of a model substrate. Detergent solubilised, purified CtDsbB partially oxidises reduced CtDsbA, the active site CSAC thiols are the likely target for CtDsbB mediated oxidation [Chlamydia trachomatis, Chlamydia trachomatis A2497]; [DsbA protein] with reduced L-cysteine residues + ubiquinone-1 -> [DsbA protein] carrying a disulfide bond + ubiquinol-1 (overall reaction) [Chlamydia trachomatis, Chlamydia trachomatis A2497]
Function: physiological function (disulfide bond protein A (DsbA) is the primary oxidase in the disulfide oxidative pathway of bacteria. DsbA catalyses the introduction of disulfide bonds into reduced and folding proteins in concert with a membrane protein partner DsbB. DsbB uses a quinone cofactor as an electron acceptor, and together the DsbA-DsbB pair ultimately shuttle electrons from a reduced protein substrate to molecular oxygen via the respiratory pathway. CtDsbA is directly oxidised by CtDsbB, in a reaction in which both periplasmic cysteine pairs of CtDsbB are required for complete activity. The second disulfide of CtDsbA does not influence interaction with CtDsbB) [Chlamydia trachomatis]
Expression: up-regulated (CtDsbA protein is detected in Chlamydia trachomatis inclusion vacuoles at 20 h post infection, with more detected at 32 and similar levels at 44 h post infection as the developmental cycle proceeds) [Chlamydia trachomatis]
Localisation: membrane [Chlamydia trachomatis]
Variants: construction of mutant CtDsbB-CCSS, in which periplasmic loop 2 Cys98 and Cys104 are mutated to serines. In the presence of CtDsbB-CCSS or CtDsbB-SSCC, CtDsbA catalysed oxidation of the peptide substrate is markedly reduced relative to wild-type CtDsbB, although oxidation proceeds more rapidly than observed for negative controls containing only buffer, or the wild-type CtDsbB variant alone. The disulfide bonds present in periplasmic loops P1 and P2 of CtDsbB are each required for complete oxidation of CtDsbA [Chlamydia trachomatis]
Cloning: expressed in Escherichia coli C41(DE3) cells [Chlamydia trachomatis]; gene dsbB, recombinant expression of recombinant enzyme in Escherichia coli, coexpression with Chlamydia trachomatis dsbA [Chlamydia trachomatis]
Purification: His-Trap column chromatography and Superdex 200 gel filtration [Chlamydia trachomatis]
Names used: C. trachomatis disulfide bond protein B [Chlamydia trachomatis]; CtDsbB [Chlamydia trachomatis]; disulfide bond protein B [Chlamydia trachomatis]; DsbB [Chlamydia trachomatis]

Inaba, K.; Takahashi, Y.; Ito, K.; Hayashi, S. Critical role of a thiolate-quinone charge transfer complex and its adduct form in de novo disulfide bond generation by DsbB (2006), Proc. Natl. Acad. Sci. USA, 103, 287-292 .
Organisms: Escherichia coli
Natural substrates and products: [DsbA protein] with reduced L-cysteine residues + menaquinone -> [DsbA protein] carrying a disulfide bond + menaquinol (overall reaction); [DsbA protein] with reduced L-cysteine residues + ubiquinone -> [DsbA protein] carrying a disulfide bond + ubiquinol (overall reaction)
Substrates and products: [DsbA protein] with reduced L-cysteine residues + ubiquinone-1 -> [DsbA protein] carrying a disulfide bond + ubiquinol-1 (overall reaction)
Localisation: plasma membrane
Variants: R48A (the mutant shows strongly reduced DsbA protein oxidation activity); R48H (the mutant shows strongly reduced DsbA protein oxidation activity); R48K (the mutant shows strongly reduced DsbA protein oxidation activity); Y46A (the mutant shows strongly reduced DsbA protein oxidation activity); Y46P (the mutant shows strongly reduced DsbA protein oxidation activity); Y46P/E47P (the mutant shows strongly reduced DsbA protein oxidation activity)
Names used: DsbB

Dutton, R.; Boyd, D.; Berkmen, M.; Beckwith, J. Bacterial species exhibit diversity in their mechanisms and capacity for protein disulfide bond formation (2008), Proc. Natl. Acad. Sci. USA, 105, 11933-11938 .
Organisms: Bacteroides fragilis, Bacteroides fragilis NCTC9343, Escherichia coli, Mycobacterium tuberculosis, Mycobacterium tuberculosis H37Rv
Natural substrates and products: [DsbA protein] with reduced L-cysteine residues + a quinone -> [DsbA protein] carrying a disulfide bond + a quinol (overall reaction) [Escherichia coli, Mycobacterium tuberculosis, Bacteroides fragilis, Mycobacterium tuberculosis H37Rv, Bacteroides fragilis NCTC9343]
Localisation: membrane [Escherichia coli, Mycobacterium tuberculosis, Bacteroides fragilis]
Cloning: expressed in Escherichia coli cells lacking DsbB [Mycobacterium tuberculosis]
Names used: DsbB [Escherichia coli, Bacteroides fragilis]; Rv2968c [Mycobacterium tuberculosis]; VKOR homolog [Mycobacterium tuberculosis]

Guilhot, C.; Jander, G.; Martin, N.; Beckwith, J. Evidence that the pathway of disulfide bond formation in Escherichia coli involves interactions between the cysteines of DsbB and DsbA (1995), Proc. Natl. Acad. Sci. USA, 92, 9895-9899 .
Organisms: Escherichia coli
Natural substrates and products: reduced DsbA forms a complex with the enzyme in which Cys30 of DsbA is disulfide-bonded to Cys104 of the enzyme. Cys104 is rapidly replaced by Cys33 of DsbA to generate the oxidized form of this protein; [DsbA protein] with reduced L-cysteine residues + a quinone -> [DsbA protein] carrying a disulfide bond + a quinol (overall reaction)
Localisation: inner membrane
Names used: DsbB

Kobayashi, T.; Kishigami, S.; Sone, M.; Inokuchi, H.; Mogi, T.; Ito, K. Respiratory chain is required to maintain oxidized states of the DsbA-DsbB disulfide bond formation system in aerobically growing Escherichia coli cells (1997), Proc. Natl. Acad. Sci. USA, 94, 11857-11862 .
Organisms: Escherichia coli
Natural substrates and products: [DsbA protein] with reduced L-cysteine residues + a quinone -> [DsbA protein] carrying a disulfide bond + a quinol (overall reaction)
Localisation: membrane
Subunits: x * 21000-23000, SDS-PAGE
Names used: DsbB

Sevier, C.; Kadokura, H.; Tam, V.; Beckwith, J.; Fass, D.; Kaiser, C. The prokaryotic enzyme DsbB may share key structural features with eukaryotic disulfide bond forming oxidoreductases (2005), Protein Sci., 14, 1630-1642 .
Organisms: Escherichia coli
Natural substrates and products: [DsbA protein] with reduced L-cysteine residues + ubiquinone -> [DsbA protein] carrying a disulfide bond + ubiquinol (overall reaction)
Localisation: membrane
Variants: R48H (the mutant shows reduced affinity for ubiquinone)
Names used: DsbB